PM2.5 treatment promotes pulmonary inflammation and fibrosis by inducing secretion of IL‐17A
IL‐17A‐producing T cells exacerbate fine particulate matter‐induced lung inflammation and fibrosis by inhibiting PI3K/Akt/mTOR‐mediated autophagy. Lu‐Hong Cong, et al. J Cell Mol Med. 2020 Aug;24(15):8532-8544. PMC7412687, FIGURE 7

PM2.5 treatment promotes pulmonary inflammation and fibrosis by inducing secretion of IL‐17A. PM2.5 inhibits autophagy of bronchial epithelial cells and promotes EMT by activating the TGF‐β signalling pathway via the promotion of IL‐17A secretion in γδT/Th17 cells, which ultimately aggravates inflammation and fibrosis

Candidate Homo sapiens genes, from OCR of the figure and alias matching: TGFB1, TGFB2, TGFB3, IL17A
